Organism: Methanopyrus kandleri (strain AV19 / DSM 6324 / JCM 9639 / NBRC 100938)

Member: Iron-guanylylpyridinol cofactor biosynthesis protein HcgF, gene hcgF (MK0012), UniProt Q8TZC1, EC 2.3.1.-
  guanylylpyridinol-AMP + L-cysteinyl-[protein] => S-guanylylpyridinol-L-cysteinyl-[protein] + AMP + H(+) [RHEA:85899]
  Evidence for the pathway: by sequence model

Pathway: Cofactor biosynthesis in Methanopyrus kandleri (strain AV19 / DSM 6324 / JCM 9639 / NBRC 100938).
